# (+)-Kolavenyl diphosphate
KEGG compound C21654

## Properties
- Formula: C20H36O7P2
- Exact mass: 450.1936
- Mol weight: 450.44

## Reactions
- (+)-Kolavenyl diphosphate + H2O <=> (+)-Kolavelool + Diphosphate (R11787, EC 3.1.7.12)
- Geranylgeranyl diphosphate <=> (+)-Kolavenyl diphosphate (R11870, EC 5.5.1.29)

## Cross-references
- PubChem: 350078231
